imidazolone
Mus musculus, Comparative Toxicogenomics Database, MeSH C117197

Effects on cell and tissue processes:
- bergenin inhibits the reaction [[Pyruvaldehyde results in increased protein modification process] which results in increased abundance of imidazolone], in Bone and Bones, Cell Line (PMID 29148590)
- pimagedine inhibits the reaction [[Pyruvaldehyde results in increased protein modification process] which results in increased abundance of imidazolone], in Bone and Bones, Cell Line (PMID 29148590)
- [Pyruvaldehyde results in increased protein modification process] which results in increased abundance of imidazolone, in Bone and Bones, Cell Line (PMID 29148590)
